Reaction: 1,2-diacyl-sn-glycerol 3-phosphate (MNXM1107828) + 100 H2O (WATER) = 1,2-Diacyl-sn-glycerol (MNXM738571) + 100 phosphate (MNXM9)
Not balanced or not checked.
Compounds:
- 1,2-diacyl-sn-glycerol 3-phosphate (MNXM1107828; seedM:cpd11422), C5H5O8P*2, charge -2, SMILES [*]C(=O)OCC(COP(=O)([O-])[O-])OC([*])=O
- H2O (WATER; mnx:WATER), H2O, charge 0, SMILES [H]O[H]
- 1,2-Diacyl-sn-glycerol (MNXM738571; seedM:cpd11423), C5H6O5*2, charge 0, SMILES [*]C(=O)OCC(CO)OC([*])=O
- phosphate (MNXM9; chebi:43474), HO4P, charge -2, SMILES [H]OP(=O)([O-])[O-]

The same reaction in each source database:
- ModelSEED: H2O + 0.01 1,2-diacyl-sn-glycerol 3-phosphate = Phosphate + 0.01 1,2-Diacyl-sn-glycerol

Names: PAP_BS; phosphatidic acid phosphatase

Source identifiers: ModelSEED rxn05270
MetaNetX MNXR144554
